DLX4 (distal-less homeobox 4)
Signalling relations curated in SPIKE. Organism: Homo sapiens.

Interacts with: MTTP [PMID 17474147]; NCK1 [PMID 17474147]; GRB2 [PMID 17474147]; MAGED1 (IP) [PMID 16713569]; SRC [PMID 17474147]; FYN [PMID 17474147]; SLK [PMID 17474147]; AHSA1 [PMID 17474147]; ABL1 [PMID 17474147]; NCOA1 [PMID 17474147]; CRK [PMID 17474147]; PIK3R1 [PMID 17474147]; PLCG1 [PMID 17474147]